ZNF343: pathway-derived functional interactions
Reactome functional interaction network. Organism: Homo sapiens.

ZNF343 is acted on by [expression control] SIX5.